One subsystem of iSbBS512_1146, a genome-scale metabolic model of Shigella boydii CDC 3083-94: 14 reactions and 13 genes.

- 1-deoxy-D-xylulose [extracellular space] ⇌ 1-deoxy-D-xylulose [periplasm]. 1-deoxy-d-xyluose transport, encoded by phoE or ompN or ompC.
- Chitobiose [periplasm] + Phosphoenolpyruvate [cytosol] → Chitobiose-6-phosphate [cytosol] + Pyruvate [cytosol]. Chitobiose transport via PTS, encoded by SbBS512_E1978 and chbB and SbBS512_E1979 and ptsH and ptsI. Closed in the default model.
- N Ribosylnicotinamide [periplasm] → N Ribosylnicotinamide [cytosol]. Nicotinamide riboside transport, encoded by pnuC.
- H+ [periplasm] + Octadecanoate (n-C18:0) [periplasm] → H+ [cytosol] + Octadecanoate (n-C18:0) [cytosol]. Octadecanoate transport via proton symport, encoded by SbBS512_E2729.
- L-gulonate [extracellular space] ⇌ L-gulonate [periplasm]. L-gulonate transport, encoded by phoE or ompN or ompC.
- H+ [periplasm] + Octadecenoate (n-C18:1) [periplasm] → H+ [cytosol] + Octadecenoate (n-C18:1) [cytosol]. Octadecenoate transport via proton symport, encoded by SbBS512_E2729.
- H+ [periplasm] + Tetradecanoate (n-C14:0) [periplasm] → H+ [cytosol] + Tetradecanoate (n-C14:0) [cytosol]. Tetradecanoate transport via proton symport, encoded by SbBS512_E2730.
- Dodecanoate (n-C12:0) [periplasm] + H+ [periplasm] → Dodecanoate (n-C12:0) [cytosol] + H+ [cytosol]. Dodecanoate transport via proton symport, encoded by SbBS512_E2730.
- H+ [periplasm] + Hexadecanoate (n-C16:0) [periplasm] → H+ [cytosol] + Hexadecanoate (n-C16:0) [cytosol]. Hexadecanoate transport via proton symport, encoded by SbBS512_E2724.
- H+ [periplasm] + Myo-Inositol [periplasm] → H+ [cytosol] + Myo-Inositol [cytosol]. Myo-inositol transport, no gene assigned.
- H+ [extracellular space] + Myo-Inositol [extracellular space] ⇌ H+ [cytosol] + Myo-Inositol [cytosol]. Inositol transport in via proton symport, no gene assigned.
- Tricarballylate [extracellular space] → Tricarballylate [periplasm]. Tricarballylate transport into periplasm, no gene assigned.
- L-Leucine [periplasm] + Sodium [periplasm] ⇌ L-Leucine [cytosol] + Sodium [cytosol]. L-leucine transport in via sodium symport, encoded by brnQ.
- 4-Hydroxy-L-threonine [extracellular space] ⇌ 4-Hydroxy-L-threonine [periplasm]. 4-hydroxy-L-threonine transport, encoded by phoE or ompN or ompC.

Subsystem: Transport